# COMM domain containing 7
KEGG ortholog K22563
Symbol: COMMD7

Functional classification:
- KEGG Orthology (KO) > Brite Hierarchies > Protein families: genetic information processing > Ubiquitin system
- Ubiquitin system > Ubiquitin ligases (E3) > Multi subunit type E3 > Multi subunit type E3 associated proteins

Genes in model organisms:
- Homo sapiens (human): COMMD7
- Mus musculus (house mouse): Commd7
- Rattus norvegicus (rat): Commd7
- Danio rerio (zebrafish): commd7

References:
- Burstein E et al. COMMD proteins, a novel family of structural and functional homologs of MURR1. J Biol Chem 280:22222-32 (2005) doi:10.1074/jbc.M501928200
- Esposito E et al. COMMD7 as a novel NEMO interacting protein involved in the termination of NF-kappaB signaling. J Cell Physiol 231:152-61 (2016) doi:10.1002/jcp.25066
